Dnah3 (MGI:MGI:2683040)
GO-CAM causal activity model. Organism: Mus musculus.

Other statements:
- Dnah3 (part of inner dynein arm) [PMID 9373155]